Organism: Homo sapiens

Receptors in cell-cell communication lists:
FGFR1 (Fibroblast growth factor receptor 1): listed by Ramilowski 2015, iTALK; literature supported; PMID 19696444
SDC2 (Syndecan-2): listed by Ramilowski 2015, iTALK; literature supported

Ligand: KAL1